Reaction: H2O + O2 + Guanosine <-> H2O2 + 8-Hydroxyguanosine (SABIO-RK)

Homo sapiens: xanthine oxidase (EC 1.17.3.2), XDH (P47989). Source: Xanthine oxidase from human liver: purification and characterization (PMID 3010873).
  H2O + O2 + Guanosine => 8-Hydroxyguanosine + H2O2; tissue liver; rate law Michaelis-Menten; pH 6.8, 37 °C; Vmax 2.15e-07 ± 1e-08 mol s^-1 g^-1, Km(Guanosine) 0.00039 ± 5e-05 M